Thiamine diphosphate biosynthesis in Streptococcus pneumoniae serotype 2 (strain D39 / NCTC 7466)

Class: Cofactor biosynthesis

Member: Probable tRNA sulfurtransferase, gene thiI (SPD_0777), UniProt Q04L36, EC 2.8.1.4
  [ThiI sulfur-carrier protein]-S-sulfanyl-L-cysteine + a uridine in tRNA + 2 reduced [2Fe-2S]-[ferredoxin] + ATP + H(+) = [ThiI sulfur-carrier protein]-L-cysteine + a 4-thiouridine in tRNA + 2 oxidized [2Fe-2S]-[ferredoxin] + AMP + diphosphate [RHEA:24176]
  [ThiS sulfur-carrier protein]-C-terminal Gly-Gly-AMP + S-sulfanyl-L-cysteinyl-[cysteine desulfurase] + AH2 = [ThiS sulfur-carrier protein]-C-terminal-Gly-aminoethanethioate + L-cysteinyl-[cysteine desulfurase] + A + AMP + 2 H(+) [RHEA:43340]
  Location: Cytoplasm
  Evidence for the pathway: by sequence model

Sub-pathway: 4-methyl-5-(2-phosphoethyl)-thiazole from 5-(2-hydroxyethyl)-4-methylthiazole
Step 1 of 1: Hydroxyethylthiazole kinase 1, gene thiM1 (SPD_0623), UniProt Q04LH9, EC 2.7.1.50
  5-(2-hydroxyethyl)-4-methylthiazole + ATP = 4-methyl-5-(2-phosphooxyethyl)-thiazole + ADP + H(+) [RHEA:24212]
  Cofactors: Mg(2+)
  Function: Catalyzes the phosphorylation of the hydroxyl group of 4-methyl-5-beta-hydroxyethylthiazole (THZ).
  Evidence for the pathway: by sequence model
Step 1 of 1: Hydroxyethylthiazole kinase 2, gene thiM2 (SPD_0630), UniProt Q04LH2, EC 2.7.1.50
  5-(2-hydroxyethyl)-4-methylthiazole + ATP = 4-methyl-5-(2-phosphooxyethyl)-thiazole + ADP + H(+) [RHEA:24212]
  Cofactors: Mg(2+)
  Evidence for the pathway: by sequence model
